CYP11B1 deficiency
KEGG variant 1584v1, Homo sapiens
Type: Loss of function
Gene: CYP11B1  cytochrome P450 11B1, mitochondrial isoform 1 precursor

Variations
- mutations; OmimVar: 610613

Networks
- Steroid hormone biosynthesis (nt06019)

Diseases
- Congenital adrenal hyperplasia (H00216)

References
- White PC et al. A mutation in CYP11B1 (Arg-448----His) associated with steroid 11 beta-hydroxylase deficiency in Jews of Moroccan origin. J Clin Invest 87:1664-7 (1991) PMID:2022736
